FSH signaling pathway
Bos taurus pathway, WikiPathways WP3158
This pathway was inferred from Homo sapiens pathway WP2035 with a 100.0% conversion rate.
Classified as: follicle-stimulating hormone signaling pathway; granulosa cell; gonadtroph

The Follicle Stimulating Hormone (FSH) is an anterior pituitary gonadotropin belonging to the family of glycoprotein hormones that includes thyroid stimulating hormone (TSH), Leutinizing Hormone (LH) and Chorionic Gonadotropin. FSH controls the growth and maturation of follicles in the females and spermatogenesis in males. FSH is a heterodimer and shares a common alpha sub-unit with the other glycoprotein hormones in its family and has a specific beta subunit that confers receptor specificity and biological activity to the hormone. FSH acts through the FSH receptor (FSHR), a G protein coupled receptor  that is expressed exclusively on the granulosa cells of ovaries and Sertoli cells of the testis  in humans. FSH signaling involves activation of adenylyl cyclase activity and the increased production of cAMP. This activates the cAMP dependent protein kinases such as PKA, PKB and PKC that, in turn, lead to the phosphorylation of specific transcription factors such as cAMP response element binding protein (CREB) and Forkhead box protein O1 (FOXO1). In addition to activation of PI3K/Akt module, PKA also induces p38 mapk which, in turn, controls other kinase cascades. Activated Akt also induces the mTOR axis that stimulates mRNA translation by phosphorylating p70 S6 kinase and, consequently, the 40 S ribosomal protein S6 that results in the activation of eukaryotic initiation factor (eIF) 4E. It also indirectly aids in the activation of extracellular signal-regulated protein kinases (ERKs). FSH induces important genes required for steroidogenesis as well as growth and maturation of germ cells. The important target genes include aromatase (CYP19A1), the lutenizing hormone receptor (LHR) and the vascular endothelial growth factor (VEGF).

Please access this pathway at NetSlim database.
If you use this pathway, please cite the following paper: Telikicherla, D., Ambekar, A., Palapetta, S. M., Dwivedi, S. B., Raju, R., Sharma, J., Prasad, T. S. K., Ramachandra, Y. L., Mohan, S. S., Maharudraiah, J., Mukherjee, S. and Pandey, A. (2011). A comprehensive curated resource for Follicle Stimulating Hormone signaling. BMC Research Notes. 4, 408.

Steps of the pathway:
- FSHR {P} -> TSC2 {P} (dashed line)
- TSC2 {P} -> RHEB (dashed line)
- RHEB -> AKT1 {P} (dashed line)
- AKT1 {P} -> MTOR {P} (dashed line)
- AKT1 {P} -> FOXO1 {P} (dashed line)
- MTOR {P} -> RPS6KB2 {P} + RPS6KB1 {DeP} (dashed line)
- MTOR {P} -> SGK1 {P} (dashed line)
- MTOR {P} -> EIF4EBP1 {P} (dashed line)
- RPS6KB2 {P} -> RPS6 {P} (dashed line)
- FSHR -> APPL1
- FSHR -> SRC {P} (dashed line)
- FSHR -> PRKACA (dashed line)
- SRC {P} -> RAF1 {P} (dashed line)
- RAF1 {P} -> MAPK3 {P} (dashed line)
- PRKACA -> MAPK14 {P} (dashed line)
- PRKACA -> HIST3H3 {P}
- PRKACA -> CREB1 {P} (dashed line)
- CREB1 {P} drives transcription or translation of BDNF RNA
- CREB1 {P} drives transcription or translation of AREG RNA
- CREB1 {P} drives transcription or translation of CYP19A1 RNA
- CYP19A1 RNA -> Steroidogenesis (dashed line)
- GRK6 -> FSHR {P}
- MAPK1 {P} -> PRKCA (dashed line)
- RPS6KB1 {DeP} -> RPS6 {P} (dashed line)

Also drawn, without a connecting line: CGA

Gene products (27): MAPK1, FSHB, FSHR, CGA, MAPK3, AKT1, RPS6, TSC2, CREB1, HIST3H3, RPS6KB1, FOXO1, MAPK14, GRK6, RPS6KB2, RAF1, EIF4EBP1, SRC, SGK1, MTOR, APPL1, PRKCA, CYP19A1, PRKACA, AREG, BDNF, RHEB

Diagram labels: FSH Signaling Pathway; LEGEND; Protein; mRNA; Enzyme Complex; Protein - protein dissociation; Leads to through unknown mechanism; Negative regulation of gene expression; Auto catalysis; Demethylation; Palmitoylation; Proteolytic cleavage; Induced catalysis; Induced activation; Small molecule; Molecule; Translocation; Plasma membrane; Cytoplasm; Extracellular; Endosome; Endoplasmic reticulum; Golgi apparatus; Mitochondrion; Nucleus
References:
- Kandasamy K et al. (2010) NetPath: a public resource of curated signal transduction pathways. Genome Biol. PMID 20067622